Regulation of translation initiation by EIF4EBP1 via phosphorylation by MTOR and ubiquitination by KLHL25 (Human)
Organism: Homo sapiens
Type: Gene Ontology causal activity model

Activities in causal order:
1. protein serine/threonine kinase activity, enabled by MTOR [direct assay: PMID 29750193]
   input: EIF4EBP1 [PMID 29750193]
   part of: positive regulation of translational initiation [PMID 22578813]
   directly negatively regulates (-) step 2 (EIF4EBP1 translation repressor activity) [direct assay: PMID 29750193]
   removes input for (-) step 3 (KLHL25 ubiquitin-like ligase-substrate adaptor activity) [direct assay: PMID 29750193]

2. translation repressor activity, enabled by EIF4EBP1 [direct assay: PMID 22578813]
   input: EIF4E [PMID 22578813]
   part of: negative regulation of translational initiation [PMID 22578813]

3. ubiquitin-like ligase-substrate adaptor activity, enabled by KLHL25 [direct assay: PMID 22578813]
   input: EIF4EBP1 [PMID 22578813]
   part of: ubiquitin-dependent protein catabolic process (part of regulation of translational initiation) [PMID 22578813]

Gene products: EIF4E, EIF4EBP1, KLHL25, MTOR